SSTR1: innate immunity interactions
Curated in InnateDB. Organism: Homo sapiens.

- SSTR1 physically interacts with SNTA1 (physical interaction). peptide array, PMID 15123239; unspecified method, PMID 15123239